One subsystem of OptFlux repository model iCyn731, a genome-scale metabolic model of an organism that the file does not name: 1 reaction and 1 gene.
The model file names no subsystems; reactions are grouped by the subsystem or pathway that their identifiers have in BiGG, VMH, KEGG or MetaCyc, so a group may be only a fragment of its pathway.

reaction | equation | compartment | EC | gene rule | PMID
D-Ala-D-Ala dipeptidase | H2O + Ala-Ala -> 2 D-Alanine | cytosol | 3.4.13.22, 3.4.17.14 | Cyan7425_4490 | -

Subsystem: vancomycin resistance I